Pathway figure: Schematic figure of Y15 inhibiting oxidative damage via the FAK-Akt signaling pathway
Paper: Focal Adhesion Kinase Inhibitor Inhibits the Oxidative Damage Induced by Central Venous Catheter via Abolishing Focal Adhesion Kinase-Protein Kinase B Pathway Activation. Yanru Wang, et al. Biomed Res Int. 2021;2021:6685493. PMC7943296, F7

Caption: Schematic figure of Y15 inhibiting oxidative damage via the FAK-Akt signaling pathway. In oxidative damage models established by coculturing CVC segments with scratched EA.hy926 cells or inserting and retaining CVC in the vein of rabbits, overproduction of ROS and activation of FAK-Akt signaling triggered the changes in levels of biomarkers of oxidative stress (NO, MDA, and SOD), which resulted in cell injury or vein injury. Y15 alleviated the oxidative damage through inhibition of FAK-Akt pathway activation.
